Relations of Homo sapiens AMT in Comparative Toxicogenomics Database, through Pathway Commons
This database curates links between chemicals and genes. Its gene-to-gene pairs are inferred by rule, often only because both genes are linked to the same chemical, so the cited papers may not show a direct effect.

AMT has its expression controlled by INS [PMID 28628672].
AMT is affected by 17beta-estradiol [PMID 31614463]; 3-isobutyl-1-methyl-7H-xanthine [PMID 28628672]; 5-fluorouracil [PMID 15585135, 16803524]; CGP 52608 [PMID 28238834]; N(alpha)-methyl-L-tryptophan [PMID 31054353]; acrylamide [PMID 32763439]; aflatoxin B1 [PMID 27153756]; bisphenol A [PMID 21786754, 29275510, 30903817]; bisphenol F [PMID 28628672]; butanal [PMID 26079696]; cisplatin [PMID 27392435]; copper(II) sulfate [PMID 19549813]; cyclosporin A [PMID 25562108]; dexamethasone [PMID 28628672]; gold molecular entity [PMID 34973136]; indometacin [PMID 28628672]; leflunomide [PMID 28988120]; nickel atom [PMID 24768652, 25583101]; paracetamol [PMID 25704631, 33387578]; perfluorooctanoic acid [PMID 26879310]; polychlorobiphenyl [PMID 21334430]; quercetin [PMID 21632981]; sunitinib [PMID 31533062]; testosterone [PMID 33359661]; thapsigargin [PMID 22378314].
AMT is affected by tunicamycin [PMID 22378314]; urethane [PMID 28818685]; valproic acid [PMID 15901671, 25979313, 29154799].
AMT is in a complex with RORA.